Rhodopinal (cpd14986) in ModelSEED biochemistry

formula C40H56O2, charge 0, mass 568.0; SMILES CC(C)=CCC/C(C)=C/C=C/C(C)=C/C=C/C(C)=C/C=C/C=C(C=O)\C=C\C=C(C)\C=C\C=C(/C)CCCC(C)(C)O; InChIKey GOJQFVQXKNNAAY-XQHLYSSHSA-N

KEGG C16270

Formed in:
- Rhodopin => Rhodopinal (rxn07625)
Consumed in:
- Rhodopinal => Rhodopinal glucoside (rxn07634)